# Methamphetamine
KEGG drug group DG00968
Also called: Metamfetamine

Class
- Neuropsychiatric agent
- DG01971  Agents for narcolepsy
- Metabolizing enzyme substrate
- DG01644  CYP2D6 substrate

Members
- D08187  Metamfetamine (INN)
- D02242  Methamphetamine hydrochloride (JP18/USP)  <JP/US>

Comment
- ATC code: N06BA03
